Curated chemical-gene interactions, Comparative Toxicogenomics Database
Organism: Rattus norvegicus

Interactions in context:
- the compound inhibits the reaction [Methamphetamine results in increased expression of GRIA2 protein] (PMID 23711322)
- the compound binds to and results in decreased activity of GRM5 protein (PMID 19463707)
- the compound inhibits the reaction [Levodopa results in increased expression of PDYN mRNA] (PMID 19357321)
- the compound inhibits the reaction [Methamphetamine results in decreased expression of PTPN5 protein alternative form] (PMID 23711322)

Effects on cell and tissue processes:
- the compound inhibits the reaction [D-Aspartic Acid results in decreased cellular metabolic process], in Embryo, Mammalian, Cerebral Cortex, Cells, Cultured (PMID 30822420)

Compound: 3-((2-methyl-1,3-thiazol-4-yl)ethynyl)pyridine (MeSH C472365)
